semiviriditoxin (cpd38773) in ModelSEED biochemistry

formula C17H16O7, charge 0; SMILES COC(=O)C[C@@H]1Cc2cc3cc(OC)cc(O)c3c(O)c2C(=O)O1; InChIKey CVDVPYTVGZWTON-NSHDSACASA-N

Synonyms: methyl [(3S)-9,10-dihydroxy-7-methoxy-1-oxo-3,4-dihydro-1H-naphtho[2,3-c]pyran-3-yl]acetate

ChEBI 146008

Formed in:
- NADPH + O2 + H+ + (3S)-9,10-dihydroxy-7-methoxy-3-(2-oxopropyl)-1H,3H,4H-naphtho[2,3-c]pyran-1-one => H2O + NADP + semiviriditoxin (rxn55351)
- 2 H+ + Donor-H2 + methyl 2-[(3S)-9,10-dihydroxy-7-methoxy-1-oxo-1H,3H,4H-naphtho[2,3-c]pyran-3-yl]acetate <=> Sulfur-Acceptors + semiviriditoxin (rxn55352)
Consumed in:
- O2 + 4 semiviriditoxin => 2 H2O + 2 (M)-viriditoxin (rxn55354)